Relations of Homo sapiens RPGR in Comparative Toxicogenomics Database, through Pathway Commons

RPGR is affected by 17beta-estradiol [PMID 22574217]; Arsenic Trioxide [PMID 15894607]; FR900359 [PMID 37730182]; PhIP [PMID 20816883]; Resveratrol [PMID 23557933]; aflatoxin B1 [PMID 27153756]; aristolochic acid A [PMID 33212167]; benzo[a]pyrene [PMID 27901495]; butanal [PMID 26079696]; caffeine [PMID 35688186]; cobalt dichloride [PMID 19320972]; coumarin [PMID 35688186]; crocidolite asbestos [PMID 29523930]; cyclosporin A [PMID 20106945, 27989131]; dicrotophos [PMID 28302478]; hydrogen peroxide [PMID 23410634]; medroxyprogesterone acetate [PMID 20843944]; menadione [PMID 23410634]; ozone [PMID 35430440]; pentanal [PMID 26079696]; sodium arsenite [PMID 21925251, 29301061]; sunitinib [PMID 31533062]; tert-butyl hydroperoxide [PMID 23410634]; valproic acid [PMID 29154799].